Cancer-related nucleoside-triphosphatase (gene NTPCR, UniProt Q9BSD7, HMDBP10641, locus 1q42.2); also called NTPase, Nucleoside triphosphate phosphohydrolase

Organism: Homo sapiens
Type: enzyme
EC: 3.6.1.15
Location: Cytoplasmic
General function: Involved in nucleotide binding
Specific function: Has nucleotide phosphatase activity towards ATP, GTP, CTP, TTP and UTP. Hydrolyzes nucleoside diphosphates with lower efficiency.
Domains: DUF265 (PF03266)

Reactions
reaction R00086 (experimental data)
reaction R00615 (experimental data)

Pathways
Purine metabolism (map00230); Thiamine Metabolism (SMP00076); Thiamine metabolism (map00730)

Associated metabolites
Adenosine triphosphate; NTP; Water; Phosphate; ADP; Thiamine pyrophosphate; Thiamine monophosphate

Gene Ontology
Function: nucleotide binding; nucleoside-triphosphatase activity; purine nucleoside binding; nucleoside binding; transferase activity; hydrolase activity; adenyl nucleotide binding; catalytic activity; adenyl ribonucleotide binding; atp binding; hydrolase activity, acting on acid anhydrides; hydrolase activity, acting on acid anhydrides, in phosphorus-containing anhydrides; pyrophosphatase activity; binding
Molecular function: nucleotide phosphatase activity; nucleoside-triphosphatase activity; ATP binding; transferase activity

References
PMID 15489334, PMID 19608861, PMID 19413330, PMID 17291528